MNXR109544: R05396

Reaction: H(+) + 2,3-dihydroxy-DDT + NADPH = (1S,2S)-DDT-2,3-dihydrodiol + NADP(+)
Mass and charge balanced.
Compounds:
- H(+) (MNXM1; mnx:PROTON), H, charge 1, SMILES [H+]
- 2,3-dihydroxy-DDT (MNXM5435; chebi:46745), C14H9Cl5O2, charge 0, SMILES OC1=C(O)C(C(C2=CC=C(Cl)C=C2)C(Cl)(Cl)Cl)=CC=C1Cl
- NADPH (MNXM738702; chebi:57783), C21H26N7O17P3, charge -4, SMILES NC(=O)C1=CN([C@@H]2O[C@H](COP(=O)([O-])OP(=O)([O-])OC[C@H]3O[C@@H](N4C=NC5=C4N=CN=C5N)[C@H](OP(=O)([O-])[O-])[C@@H]3O)[C@@H](O)[C@H]2O)C=CC1
- (1S,2S)-DDT-2,3-dihydrodiol (MNXM4161; chebi:46743), C14H11Cl5O2, charge 0, SMILES O[C@@H]1C(Cl)=CC=C(C(C2=CC=C(Cl)C=C2)C(Cl)(Cl)Cl)[C@@H]1O
- NADP(+) (MNXM5; chebi:58349), C21H25N7O17P3, charge -3, SMILES NC(=O)C1=CC=C[N+]([C@@H]2O[C@H](COP(=O)([O-])OP(=O)([O-])OC[C@H]3O[C@@H](N4C=NC5=C4N=CN=C5N)[C@H](OP(=O)([O-])[O-])[C@@H]3O)[C@@H](O)[C@H]2O)=C1
EC numbers: 1.3.1.-

The same reaction in each source database:
- KEGG R05396: cis-2,3-Dihydrodiol 1,1,1-trichloro-2,2-bis(4'-chlorophenyl)ethane + NADP+ <=> 2,3-Dihydroxy-1,1,1-trichloro-2,2-bis(4'-chlorophenyl)ethane + NADPH + H+
- ModelSEED rxn03568 (R05396): NADP + cis-2,3-Dihydrodiol DDT = NADPH + H+ + 2,3-Dihydroxy DDT
